Equation: (S)-benzoin + NADP(+) = benzil + NADPH + H(+)
Left side:
- (S)-benzoin: CHEBI:51510; formula C14H12O2, charge 0; SMILES O=C(c1ccccc1)[C@@H](O)c1ccccc1
- NADP(+) [NADP(3−)]: CHEBI:58349; formula C21H25N7O17P3, charge -3; SMILES NC(=O)c1ccc[n+]([C@@H]2O[C@H](COP(=O)([O-])OP(=O)([O-])OC[C@H]3O[C@@H](n4cnc5c(N)ncnc54)[C@H](OP(=O)([O-])[O-])[C@@H]3O)[C@@H](O)[C@H]2O)c1
Right side:
- benzil: CHEBI:51507; formula C14H10O2, charge 0; SMILES O=C(C(=O)c1ccccc1)c1ccccc1
- NADPH [NADPH(4−)]: CHEBI:57783; formula C21H26N7O17P3, charge -4; SMILES NC(=O)C1=CN([C@@H]2O[C@H](COP(=O)([O-])OP(=O)([O-])OC[C@H]3O[C@@H](n4cnc5c(N)ncnc54)[C@H](OP(=O)([O-])[O-])[C@@H]3O)[C@@H](O)[C@H]2O)C=CC1
- H(+) [hydron]: CHEBI:15378; formula H, charge 1; SMILES [H+]
Reaction SMILES (left to right): O=C(C1=CC=CC=C1)[C@@H](O)C1=CC=CC=C1.NC(=O)C1=CC=C[N+]([C@@H]2O[C@H](COP(=O)([O-])OP(=O)([O-])OC[C@H]3O[C@@H](N4C=NC5=C4N=CN=C5N)[C@H](OP(=O)([O-])[O-])[C@@H]3O)[C@@H](O)[C@H]2O)=C1>>O=C(C(=O)C1=CC=CC=C1)C1=CC=CC=C1.NC(=O)C1=CN([C@@H]2O[C@H](COP(=O)([O-])OP(=O)([O-])OC[C@H]3O[C@@H](N4C=NC5=C4N=CN=C5N)[C@H](OP(=O)([O-])[O-])[C@@H]3O)[C@@H](O)[C@H]2O)C=CC1.[H+]
Status: approved, chemically balanced.
Specific form of: benzoin + NADP(+) = benzil + NADPH + H(+) (RHEA:25960)

Enzymes curated in Swiss-Prot (5 proteins, 4 organisms):
- Bacillus cereus: yueD (Q8RJB2; experimental; PMID:11745140, PMID:11796169)
- Saccharomyces cerevisiae (strain ATCC 204508 / S288c) (Baker's yeast): NRE1 (P40579; physiological direction right-to-left; experimental; PMID:37602278); IRC24 (P40580; experimental; PMID:11796169, PMID:37602278)
- Bacillus subtilis (strain 168): yueD (O32099; by similarity)
- Meriones unguiculatus (Mongolian jird) (Gerbillus unguiculatus): SPR (Q8R536)

Literature: PMID:11796169, PMID:11745140

Enzyme classification: EC 1.1.1.320, benzil reductase [(S)-benzoin forming]
Gene Ontology function: GO:0016616 oxidoreductase activity, acting on the CH-OH group of donors, NAD or NADP as acceptor
Cross-references: KEGG R09932; MetaCyc RXN-12898
Rhea entry RHEA:25968.
